# Cobalamin regulon

Organism: Burkholderia vietnamiensis G4
Source: RegPrecise 3
Regulator type: RNA regulatory element
Size: 19 genes in 5 operons
Method: comparative genomics reconstruction; positions are relative to the first gene's start codon

Regulated operons:
Operon cobG-cbiC-cbiL-cbiGH
  Element: CTACGGCCGTTCGTT... at -296 (score 86.9)
  cobG (Bcep1808_1610): Cobalamin biosynthesis protein CobG
  cbiC (Bcep1808_1609): Cobalt-precorrin-8x methylmutase (EC 5.4.1.2)
  cbiL (Bcep1808_1608): Cobalt-precorrin-2 C20-methyltransferase (EC 2.1.1.130)
  cbiGH (Bcep1808_1607): Cobalamin biosynthesis protein CbiG / Cobalt-precorrin-3b C17-methyltransferase
Operon hoxN-cobW-cobN-chlI-chlD
  Element: ACACTCGCACGCGTT... at -449 (score 39.2)
  hoxN (Bcep1808_1600): HoxN/HupN/NixA family cobalt transporter
  cobW (Bcep1808_1601): CobW GTPase involved in cobalt insertion for B12 biosynthesis
  cobN (Bcep1808_1602): CobN component of cobalt chelatase involved in B12 biosynthesis
  chlI (Bcep1808_1603): ChlI component of cobalt chelatase involved in B12 biosynthesis
  chlD (Bcep1808_1604): ChlD component of cobalt chelatase involved in B12 biosynthesis
Operon btuC-btuD-cobT-cobS-cobC
  Element: CCTAAACTGGCGCGG... at -736 (score 29.8)
  btuC (Bcep1808_2539): ABC-type cobalamin transport system, permease component
  btuD (Bcep1808_2538): ABC-type cobalamin transport system, ATPase components
  cobT (Bcep1808_2537): Nicotinate-nucleotide--dimethylbenzimidazole phosphoribosyltransferase (EC 2.4.2.21)
  cobS (Bcep1808_2536): Cobalamin-5-phosphate synthase CobS
  cobC (Bcep1808_2535): Alpha-ribazole-5'-phosphate phosphatase (EC 3.1.3.73)
Operon btuB1
  Element: TACGCTTGCGCACCG... at -402 (score 107.9)
  btuB1 (Bcep1808_5001): Outer membrane vitamin B12 receptor BtuB
Operon cysG-cbiG-btuR-cbiA
  Element: TATCGTATGCGCCGC... at -399 (score 37.6)
  cysG (Bcep1808_1599): Uroporphyrinogen-III methyltransferase (EC 2.1.1.107)
  cbiG (Bcep1808_1598): Cobalamin biosynthesis protein CbiG
  btuR (Bcep1808_1597): Cob(I)alamin adenosyltransferase (EC 2.5.1.17)
  cbiA (Bcep1808_1596): Cobyrinic acid A,C-diamide synthase

Biological process: Cobalamin biosynthesis
Effector: Adenosylcobalamin
Regulator family: RF00174
Regulog: Cobalamin - Burkholderia
